Relations of Homo sapiens RTP3 in Comparative Toxicogenomics Database, through Pathway Commons
Pathway Commons computed the links between genes from records about chemicals. Many just mean that two genes share a chemical or a treatment in the cited papers.

RTP3 is affected by CGP 52608 [PMID 28238834]; benzo[a]pyrene [PMID 27901495, 32234424]; cadmium atom [PMID 35301059]; cyclosporin A [PMID 27989131]; leflunomide [PMID 28988120]; obeticholic acid [PMID 27939613]; sodium arsenite [PMID 29301061]; tebuconazole [PMID 30458266]; valproic acid [PMID 29154799].
RTP3 is in a complex with RORA.